Cysteinyl leukotriene receptor-1-independent and -dependent anti-inflammatory activities of montelukast, pranlukast, and zafirlukast
Cysteinyl Leukotriene Receptor-1 Antagonists as Modulators of Innate Immune Cell Function. A. J. Theron, et al. J Immunol Res. 2014;2014:608930. PMC4058211, Figure 1

Cysteinyl leukotriene receptor-1-independent and -dependent anti-inflammatory activities of montelukast, pranlukast, and zafirlukast. The intracellular signalling pathways are depicted with the targets of the cysLTR1 antagonists indicated by means of a rectangle. Phospholipase A2 (PLA2) activation that is represented in pathway 1 during which membrane phospholipids are converted to arachidonic acid (AA), which is subsequently metabolized to either leukotrienes (LTA4, LTB4, and LTC4) or prostaglandins (PGH2) by 5-lipoxygenase (5-LO) and COX-1/2 enzymes, respectively. PGH2 is converted to PGE2 by PGE2 synthase. Phospholipase (PLC) activation is represented in pathway 2 with the generation of inositol triphosphate (IP3) which releases cytosolic Ca2+ from storage vesicles with subsequent downstream activation of PKC, NADPH oxidase, 5-LO, and NFκB, with release of proinflammatory cytokines. ATP binds to purinergic receptors (P2YR) and is also converted to cyclic AMP by adenylate cyclase (AC) which is degraded by intracellular phosphodiesterases (PDE). Cyclic AMP downregulates the Ca2+-mediated activation of 5-LO and NADPH oxidase. Inhibition of cysLTR1 receptors attenuates the receptor-dependent effects of cysteinyl leukotrienes.
